# Catalepsy
Organism: Homo sapiens
Source: DisGeNet, disease

Members (15):
- ADORA1, AGT, CALCA, CCK, CNR1, DRD1, DRD2, FYN, GCG, NTS, POMC, PPP1R1B, PRL, TH, TRH